Regulon: SRB5 regulon
Species: Saccharomyces cerevisiae S288C
Database: Gene Ontology annotations (SGD)
Regulator gene: S000003336, Srb5p

Targets (4):
- SSA4 (S000000905), Hsp70 family chaperone SSA4: target of RNA polymerase II core promoter sequence-specific DNA binding, direct assay, during or as part of cellular response to heat, PMID 23447536
- ZPR1 (S000003443), zinc finger-containing protein ZPR1: target of RNA polymerase II core promoter sequence-specific DNA binding, direct assay, during or as part of cellular response to heat, PMID 23447536
- HSP104 (S000003949), chaperone ATPase HSP104: target of RNA polymerase II core promoter sequence-specific DNA binding, direct assay, during or as part of cellular response to heat, PMID 23447536
- HSP82 (S000006161), Hsp90 family chaperone HSP82: target of RNA polymerase II core promoter sequence-specific DNA binding, direct assay, during or as part of cellular response to heat, PMID 23447536
